Organism: Rattus norvegicus
Source: CORUM
Cell line: brain, hippocampal membranes
Purification: coimmunoprecipitation
Reference: PMID 15356203

Subunits (2):
- Kcnd2 (potassium voltage-gated channel subfamily D member 2): Potassium voltage-gated channel subfamily D member 2
- Kcnip1 (potassium voltage-gated channel interacting protein 1): Kv channel-interacting protein 1

Complex: Kv4.2-Kchip1 channel complex
Immunohistochemical and immunofluorescence data show that there is preferential codistribution of Kv4.2 with KChIPs 2, 3, and 4 and preferential codistribution of Kv4.3 with KChIP1.
Functions: cation transmembrane transporter activity; cation transport; ion channel activity; action potential; neuronal action potential propagation; neuronal action potential; plasma membrane
